MNXR165228: reaction in the MetaNetX namespace

Reaction: 1,4,5,6-tetrahydropyridine-2-carboxylate = Delta(1)-piperideine-2-carboxylate
Mass and charge balanced.

The same reaction in each source database:
- MetaCyc RXN-21031: 1-piperideine-2-carboxylate + H+ <=> 1,4,5,6-tetrahydropyridine-2-carboxylate
